Pathway figure: LaPT2 Gene Encodes a Flavonoid Prenyltransferase in White Lupin
Paper: LaPT2 Gene Encodes a Flavonoid Prenyltransferase in White Lupin. Jinyue Liu, et al. Front Plant Sci. 2021;12:673337. PMC8226212, F7

Caption: Proposed biosynthetic pathway of prenylated flavonoids in white lupin. F3H, flavanone 3-hydroxylase; FLS, flavonol synthase; IFS, 2-hydroxyisoflavanone synthase; HID, 2-hydroxyisoflavanone dehydratase; and PT, prenyltransferase.
